Pathway: fatty acid biosynthesis
Organism: Streptococcus uberis (strain ATCC BAA-854 / 0140J)

Class: Lipid metabolism

Member: Beta-ketoacyl-[acyl-carrier-protein] synthase III, gene fabH (SUB1500), UniProt B9DVE9, EC 2.3.1.180
  malonyl-[ACP] + acetyl-CoA + H(+) = 3-oxobutanoyl-[ACP] + CO2 + CoA [RHEA:12080]
  Location: Cytoplasm
  Function: Catalyzes the condensation reaction of fatty acid synthesis by the addition to an acyl acceptor of two carbons from malonyl-ACP. Catalyzes the first condensation reaction which initiates fatty acid synthesis and may therefore play a role in governing the total rate of fatty acid production. Possesses both acetoacetyl-ACP synthase and acetyl transacylase activities. Its substrate specificity determines the biosynthesis of branched-chain and/or straight-chain of fatty acids.
  Evidence for the pathway: by sequence model
